KCNA1 (potassium voltage-gated channel subfamily A member 1)
Homo sapiens, PhosphoSitePlus regulatory sites

Protein type: Channel, potassium; Membrane protein, integral; Membrane protein, multi-pass
UniProt: Q09470

Modified sites with a known effect (1):
- S446 phosphorylation: SDLSRRSsSTMSKSE | function: intracellular localization | process: carcinogenesis, induced; transcription, inhibited; signaling pathway regulation | note: PKA-Kv1.1 pathway | PMID 23774215
